MNXR188838: Selenocysteine lyase

Reaction: L-alanine + (4R,5R)-1,2-dithiane-4,5-diol + hydrogenselenide + H(+) = L-selenocysteine + L-1,4-dithiothreitol
Mass and charge balanced.
Compounds:
- L-alanine (MNXM1105732; chebi:57972), C3H7NO2, charge 0, SMILES C[C@H]([NH3+])C(=O)[O-]
- (4R,5R)-1,2-dithiane-4,5-diol (MNXM1105777; chebi:42147), C4H8O2S2, charge 0, SMILES O[C@H]1CSSC[C@@H]1O
- hydrogenselenide (MNXM1368697; chebi:29317), HSe, charge -1, SMILES [H][Se-]
- H(+) (MNXM1; mnx:PROTON), H, charge 1, SMILES [H+]
- L-selenocysteine (MNXM732923; chebi:57843), C3H7NO2Se, charge 0, SMILES [NH3+][C@@H](C[SeH])C(=O)[O-]
- L-1,4-dithiothreitol (MNXM735884; chebi:42106), C4H10O2S2, charge 0, SMILES O[C@@H](CS)[C@@H](O)CS

The same reaction in each source database:
- BiGG SELCYSLY (Selenocysteine lyase): L-Alanine + H+ + Selenide + Oxidized dithiothreitol = Dithiothreitol + Selenocysteine
- ModelSEED rxn10771 (selenocysteine lyase; SELCYSLY): Dithiothreitol + Selenocysteine = L-Alanine + H+ + Oxidized dithiothreitol + Selenide
- VMH SELCYSLY: 1,4-dithiothreitol + selenocysteine => h + L-alanine + trans-1,2-dithiane-4,5-diol + Selenide
